Prostacyclin receptor (gene PTGIR, UniProt P79393, BMDBP01340)

Organism: Bos taurus
Type: enzyme
General function: Involved in G-protein coupled receptor activity
Specific function: Receptor for prostacyclin (prostaglandin I2 or PGI2). The activity of this receptor is mediated by G(s) proteins which activate adenylate cyclase.

Associated metabolites:
Adenosine monophosphate; Prostaglandin I2

Pathways:
Intracellular Signalling Through Prostacyclin Receptor and Prostacyclin (SMP0107998)